Organism: Salmonella paratyphi A (strain AKU_12601)

Sub-pathway: ADP-L-glycero-beta-D-manno-heptose from D-glycero-beta-D-manno-heptose 7-phosphate
Step 1 of 4: Bifunctional protein HldE, gene hldE (SSPA2864), UniProt B5BG11, EC 2.7.1.167, 2.7.7.70
  D-glycero-beta-D-manno-heptose 7-phosphate + ATP = D-glycero-beta-D-manno-heptose 1,7-bisphosphate + ADP + H(+) [RHEA:27473]
  D-glycero-beta-D-manno-heptose 1-phosphate + ATP + H(+) = ADP-D-glycero-beta-D-manno-heptose + diphosphate [RHEA:27465]
  Function: Catalyzes the phosphorylation of D-glycero-D-manno-heptose 7-phosphate at the C-1 position to selectively form D-glycero-beta-D-manno-heptose-1,7-bisphosphate.
  Function: Catalyzes the ADP transfer from ATP to D-glycero-beta-D-manno-heptose 1-phosphate, yielding ADP-D-glycero-beta-D-manno-heptose.
  Evidence for the pathway: by sequence model
Step 3 of 4: Bifunctional protein HldE, gene hldE (SSPA2864), UniProt B5BG11, EC 2.7.1.167, 2.7.7.70
  D-glycero-beta-D-manno-heptose 7-phosphate + ATP = D-glycero-beta-D-manno-heptose 1,7-bisphosphate + ADP + H(+) [RHEA:27473]
  D-glycero-beta-D-manno-heptose 1-phosphate + ATP + H(+) = ADP-D-glycero-beta-D-manno-heptose + diphosphate [RHEA:27465]
  Function: Catalyzes the phosphorylation of D-glycero-D-manno-heptose 7-phosphate at the C-1 position to selectively form D-glycero-beta-D-manno-heptose-1,7-bisphosphate.
  Function: Catalyzes the ADP transfer from ATP to D-glycero-beta-D-manno-heptose 1-phosphate, yielding ADP-D-glycero-beta-D-manno-heptose.
  Evidence for the pathway: by sequence model
Step 4 of 4: ADP-L-glycero-D-manno-heptose-6-epimerase, gene hldD (SSPA3325), UniProt B5BHZ3, EC 5.1.3.20
  ADP-D-glycero-beta-D-manno-heptose = ADP-L-glycero-beta-D-manno-heptose [RHEA:17577]
  Cofactors: NADP(+)
  Function: Catalyzes the interconversion between ADP-D-glycero-beta-D-manno-heptose and ADP-L-glycero-beta-D-manno-heptose via an epimerization at carbon 6 of the heptose.
  Evidence for the pathway: by sequence model

Pathway: ADP-L-glycero-beta-D-manno-heptose biosynthesis (nucleotide-sugar biosynthesis) in Salmonella paratyphi A (strain AKU_12601).
